Secondary metabolite biosynthesis in Mycosarcoma maydis (Corn smut fungus) (Ustilago maydis)

Class: Secondary metabolite biosynthesis

Member: Aconitate-delta-isomerase 1, gene ADI1, UniProt A0A0U2X0E4, EC 5.-.-.-
  Location: Cytoplasm, cytosol. Nucleus
  Function: Aconitate-delta-isomerase; part of the gene cluster that mediates the biosynthesis of itaconic acid and 2-hydroxyparaconate (PubMed:26639528, PubMed:27750034). Cis-aconitate is secreted by the mitochondrial tricarboxylate transporter MTT1. In the cytosol cis-aconitate is converted into trans-aconitate via isomerization by the aconitate-delta-isomerase ADI1 (PubMed:26639528). Decarboxylation of trans-aconitate by the trans-aconitate decarboxylase TAD1 then leads then to the production of itaconic acid (PubMed:26639528). The cytochrome P450 monooxygenase CYP3 further converts itaconate to 2-hydroxyparaconate via oxidation of the double bond, leading to a transient epoxide, which can subsequently be lactonized to produce 2-hydroxyparaconate (PubMed:27750034). Secretion of itaconate and possibly 2-hydroxyparaconate into the medium is mediated by the major facilitator ITP1 (PubMed:26639528, PubMed:27750034). The glyoxalase domain-containing protein RDO1 is not involved in the biosynthesis of itaconate and 2-hydroxyparaconate, however, it might play a role in the further conversion of 2-hydroxyparaconate to itatartarate (PubMed:27750034).
  Evidence for the pathway: experimental (PMID:26639528)
Member: Cytochrome P450 monooxygenase CYP3, gene CYP3, UniProt A0A0U2V7I8, EC 1.-.-.-
  Cofactors: heme
  Location: Membrane; Single-pass membrane protein
  Function: Cytochrome P450 monooxygenase; part of the gene cluster that mediates the biosynthesis of itaconic acid and 2-hydroxyparaconate (PubMed:26639528, PubMed:27750034). Cis-aconitate is secreted by the mitochondrial tricarboxylate transporter MTT1. In the cytosol cis-aconitate is converted into trans-aconitate via isomerization by the aconitate-delta-isomerase ADI1 (PubMed:26639528). Decarboxylation of trans-aconitate by the trans-aconitate decarboxylase TAD1 then leads then to the production of itaconic acid (PubMed:26639528). The cytochrome P450 monooxygenase CYP3 further converts itaconate to 2-hydroxyparaconate via oxidation of the double bond, leading to a transient epoxide, which can subsequently be lactonized to produce 2-hydroxyparaconate (PubMed:27750034). Secretion of itaconate and possibly 2-hydroxyparaconate into the medium is mediated by the major facilitator ITP1 (PubMed:26639528, PubMed:27750034). The glyoxalase domain-containing protein RDO1 is not involved in the biosynthesis of itaconate and 2-hydroxyparaconate, however, it might play a role in the further conversion of 2-hydroxyparaconate to itatartarate (PubMed:27750034).
  Evidence for the pathway: experimental (PMID:27750034)
Member: Erythritol-mannosyl-transferase 1, gene EMT1, UniProt A0A0D1DZV5, EC 2.4.1.-
  Location: Vacuole membrane; Peripheral membrane protein
  Function: Erythritol-mannosyl-transferase; part of the gene cluster that mediates the biosynthesis of mannosylerythritol lipids (MELs), surface-active substances that enhance the availability of water-insoluble substrates (PubMed:15932999, PubMed:16885300). Mannosylerythritol lipid production is responsible for hemolytic activity of Ustilago maydis (PubMed:15932999). Depending on the number of acetyl groups, mannosylerythritol lipids can be differentiated into MEL A (fully acetylated), MEL B and MEL C (monoacetylated at R-6 and R-4, respectively), and the fully deacetylated MEL D (PubMed:31103599). The first step in the pathway is the generation of mannosylerythritol by the glycosyltransferase EMT1 which catalyzes the transfer of GDP-mannose to the C-4 atom of meso-erythritol (PubMed:15932999). This reaction has to be stereospecific, since only mannosyl-D-erythritol is generated (PubMed:15932999). The produced disaccharide is subsequently acylated with fatty acids of various lengths derived from the peroxisomal beta-oxidation by the peroxisomal acyltransferases MAC1 and MAC2 at positions C-2 and C-3, repectively (PubMed:16885300, PubMed:24835306, PubMed:31103599). The existence of MEL derivatives which carry an acetyl group at C-2 implies that at least MAC1 also accepts acetyl-CoA as a donor (PubMed:15932999). The final step of MEL biosynthesis is the acetylation of the fully acylated mannosylerythritol lipids catalyzed by the acetyl-CoA-dependent acetyltransferase MAT1 (PubMed:16885300). MAT1 displays a relaxed regioselectivity and is able to transfer acetylgroups to both positions C-4 and C-6 of the mannosyl moiety (PubMed:15932999).
  Evidence for the pathway: experimental (PMID:15932999)
Member: Acyl-CoA-dependent acyltransferase MAC1, gene MAC1, UniProt A0A0D1E3S6, EC 2.-.-.-
  Location: Peroxisome
  Function: Acyl-CoA-dependent acyltransferase; part of the gene cluster that mediates the biosynthesis of mannosylerythritol lipids (MELs), surface-active substances that enhance the availability of water-insoluble substrates (PubMed:15932999, PubMed:16885300). Mannosylerythritol lipid production is responsible for hemolytic activity of Ustilago maydis (PubMed:15932999). Depending on the number of acetyl groups, mannosylerythritol lipids can be differentiated into MEL A (fully acetylated), MEL B and MEL C (monoacetylated at R-6 and R-4, respectively), and the fully deacetylated MEL D (PubMed:31103599). The first step in the pathway is the generation of mannosylerythritol by the glycosyltransferase EMT1 which catalyzes the transfer of GDP-mannose to the C-4 atom of meso-erythritol (PubMed:15932999). This reaction has to be stereospecific, since only mannosyl-D-erythritol is generated (PubMed:15932999). The produced disaccharide is subsequently acylated with fatty acids of various lengths derived from the peroxisomal beta-oxidation by the peroxisomal acyltransferases MAC1 and MAC2 at positions C-2 and C-3, repectively (PubMed:16885300, PubMed:24835306, PubMed:31103599). The existence of MEL derivatives which carry an acetyl group at C-2 implies that at least MAC1 also accepts acetyl-CoA as a donor (PubMed:15932999). The final step of MEL biosynthesis is the acetylation of the fully acylated mannosylerythritol lipids catalyzed by the acetyl-CoA-dependent acetyltransferase MAT1 (PubMed:16885300). MAT1 displays a relaxed regioselectivity and is able to transfer acetylgroups to both positions C-4 and C-6 of the mannosyl moiety (PubMed:15932999).
  Evidence for the pathway: experimental (PMID:16885300)
Member: Acyl-CoA-dependent acyltransferase MAC2, gene MAC2, UniProt A0A0D1CRD0, EC 2.-.-.-
  Location: Peroxisome
  Function: Acyl-CoA-dependent acyltransferase; part of the gene cluster that mediates the biosynthesis of mannosylerythritol lipids (MELs), surface-active substances that enhance the availability of water-insoluble substrates (PubMed:15932999, PubMed:16885300). Mannosylerythritol lipid production is responsible for hemolytic activity of Ustilago maydis (PubMed:15932999). Depending on the number of acetyl groups, mannosylerythritol lipids can be differentiated into MEL A (fully acetylated), MEL B and MEL C (monoacetylated at R-6 and R-4, respectively), and the fully deacetylated MEL D (PubMed:31103599). The first step in the pathway is the generation of mannosylerythritol by the glycosyltransferase EMT1 which catalyzes the transfer of GDP-mannose to the C-4 atom of meso-erythritol (PubMed:15932999). This reaction has to be stereospecific, since only mannosyl-D-erythritol is generated (PubMed:15932999). The produced disaccharide is subsequently acylated with fatty acids of various lengths derived from the peroxisomal beta-oxidation by the peroxisomal acyltransferases MAC1 and MAC2 at positions C-2 and C-3, repectively (PubMed:16885300, PubMed:24835306, PubMed:31103599). The existence of MEL derivatives which carry an acetyl group at C-2 implies that at least MAC1 also accepts acetyl-CoA as a donor (PubMed:15932999). The final step of MEL biosynthesis is the acetylation of the fully acylated mannosylerythritol lipids catalyzed by the acetyl-CoA-dependent acetyltransferase MAT1 (PubMed:16885300). MAT1 displays a relaxed regioselectivity and is able to transfer acetylgroups to both positions C-4 and C-6 of the mannosyl moiety (PubMed:15932999).
  Evidence for the pathway: experimental (PMID:16885300)
Member: Acetyltransferase MATC1, gene MAT1, UniProt A0A0D1CRC9, EC 2.3.1.-
  Location: Cell membrane; Peripheral membrane protein
  Function: Acetyltransferase; part of the gene cluster that mediates the biosynthesis of mannosylerythritol lipids (MELs), surface-active substances that enhance the availability of water-insoluble substrates (PubMed:15932999, PubMed:16885300). Mannosylerythritol lipid production is responsible for hemolytic activity of Ustilago maydis (PubMed:15932999). Depending on the number of acetyl groups, mannosylerythritol lipids can be differentiated into MEL A (fully acetylated), MEL B and MEL C (monoacetylated at R-6 and R-4, respectively), and the fully deacetylated MEL D (PubMed:31103599). The first step in the pathway is the generation of mannosylerythritol by the glycosyltransferase EMT1 which catalyzes the transfer of GDP-mannose to the C-4 atom of meso-erythritol (PubMed:15932999). This reaction has to be stereospecific, since only mannosyl-D-erythritol is generated (PubMed:15932999). The produced disaccharide is subsequently acylated with fatty acids of various lengths derived from the peroxisomal beta-oxidation by the peroxisomal acyltransferases MAC1 and MAC2 at positions C-2 and C-3, repectively (PubMed:16885300, PubMed:24835306, PubMed:31103599). The existence of MEL derivatives which carry an acetyl group at C-2 implies that at least MAC1 also accepts acetyl-CoA as a donor (PubMed:15932999). The final step of MEL biosynthesis is the acetylation of the fully acylated mannosylerythritol lipids catalyzed by the acetyl-CoA-dependent acetyltransferase MAT1 (PubMed:16885300). MAT1 displays a relaxed regioselectivity and is able to transfer acetylgroups to both positions C-4 and C-6 of the mannosyl moiety (PubMed:15932999).
  Evidence for the pathway: experimental (PMID:16885300)
Member: Glyoxalase domain-containing protein RDO1, gene RDO1, UniProt A0A0U2WCB2
  Function: Glyoxalase domain-containing protein; part of the gene cluster that mediates the biosynthesis of itaconic acid and 2-hydroxyparaconate (PubMed:26639528, PubMed:27750034). Cis-aconitate is secreted by the mitochondrial tricarboxylate transporter MTT1. In the cytosol cis-aconitate is converted into trans-aconitate via isomerization by the aconitate-delta-isomerase ADI1 (PubMed:26639528). Decarboxylation of trans-aconitate by the trans-aconitate decarboxylase TAD1 then leads then to the production of itaconic acid (PubMed:26639528). The cytochrome P450 monooxygenase CYP3 further converts itaconate to 2-hydroxyparaconate via oxidation of the double bond, leading to a transient epoxide, which can subsequently be lactonized to produce 2-hydroxyparaconate (PubMed:27750034). Secretion of itaconate and possibly 2-hydroxyparaconate into the medium is mediated by the major facilitator ITP1 (PubMed:26639528, PubMed:27750034). The glyoxalase domain-containing protein RDO1 is not involved in the biosynthesis of itaconate and 2-hydroxyparaconate, however, it might play a role in the further conversion of 2-hydroxyparaconate to itatartarate (PubMed:27750034).
  Evidence for the pathway: curator inference (PMID:27750034)
Member: Trans-aconitate decarboxylase 1, gene TAD1, UniProt A0A0U2UYC4, EC 4.1.1.113
  trans-aconitate + H(+) => itaconate + CO2 [RHEA:57728] PMID:26639528
  Location: Cytoplasm, cytosol. Nucleus
  Function: Trans-aconitate decarboxylase; part of the gene cluster that mediates the biosynthesis of itaconic acid and 2-hydroxyparaconate (PubMed:26639528, PubMed:27750034). Cis-aconitate is secreted by the mitochondrial tricarboxylate transporter MTT1. In the cytosol cis-aconitate is converted into trans-aconitate via isomerization by the aconitate-delta-isomerase ADI1 (PubMed:26639528). Decarboxylation of trans-aconitate by the trans-aconitate decarboxylase TAD1 then leads then to the production of itaconic acid (PubMed:26639528). The cytochrome P450 monooxygenase CYP3 further converts itaconate to 2-hydroxyparaconate via oxidation of the double bond, leading to a transient epoxide, which can subsequently be lactonized to produce 2-hydroxyparaconate (PubMed:27750034). Secretion of itaconate and possibly 2-hydroxyparaconate into the medium is mediated by the major facilitator ITP1 (PubMed:26639528, PubMed:27750034). The glyoxalase domain-containing protein RDO1 is not involved in the biosynthesis of itaconate and 2-hydroxyparaconate, however, it might play a role in the further conversion of 2-hydroxyparaconate to itatartarate (PubMed:27750034). TAD1 catalyzes the decarboxylation of trans-aconitate at the C-5 position with concurrent double-bond migration (PubMed:40045995).
  Evidence for the pathway: experimental (PMID:26639528)
Member: Fatty acid hydroxylase ahd1, gene ahd1, UniProt A0A0D1DT68, EC 1.-.-.-
  Location: Membrane; Multi-pass membrane protein
  Function: Fatty acid hydroxylase; part of the gene cluster that mediates the biosynthesis of the glycolipid biosurfactant ustilagic acid (UA) (PubMed:15932999, PubMed:17850255). UA is a secreted cellobiose glycolipid that is toxic for many microorganisms and confers biocontrol activity to U.maydis (PubMed:15932999, PubMed:17850255). UA consists of 15,16-dihydroxypalmitic or 2,15,16-trihydroxypalmitic acid, which is O-glycosidically linked to cellobiose at its terminal hydroxyl group (PubMed:17850255). In addition, the cellobiose moiety is acetylated and acylated with a short-chain hydroxy fatty acid (PubMed:17850255). UA biosynthesis starts with omega-hydroxylation of palmitic acid catalyzed by the cytochrome P450 monooxygenase cyp1 (PubMed:17850255). Terminal hydroxylation of palmitic acid precedes subterminal hydroxylation catalyzed by the cytochrome P450 monooxygenase cyp2 (PubMed:17850255). Sequential glucosylation of the hydroxy fatty acid is probably catalyzed by the glycosyltransferase ugt1 (Probable). The cellobiose lipid is further decorated by acetylation of the proximal glucose residue and by acylation with a short-chain beta-hydroxy fatty acid at the distal glucose residue (Probable). The acyltransferase uat1 may be a good candidate for catalyzing either acetylation or acylation of the cellobiose lipid (Probable). The fatty acid synthase fas2 may be involved in synthesis of the carbon backbone of the short-chain beta-hydroxy fatty acid esterified to the cellobiose disaccharide (Probable). The secreted UA consists of a mixture of both alpha-hydroxylated and non-hydroxylated glycolipids; therefore, alpha-hydroxylation of the long-chain fatty, catalyzed by the fatty acid hydroxylase ahd1, occurs late in UA biosynthesis and may be the last step before secretion (PubMed:17850255).
  Evidence for the pathway: experimental (PMID:17850255)
Member: Cytochrome P450 monooxygenase cyp1, gene cyp1, UniProt A0A0D1DMJ7, EC 1.-.-.-
  Cofactors: heme
  Location: Membrane; Single-pass membrane protein
  Function: Cytochrome P450 monooxygenase; part of the gene cluster that mediates the biosynthesis of the glycolipid biosurfactant ustilagic acid (UA) (PubMed:15932999, PubMed:17850255, PubMed:22985214). UA is a secreted cellobiose glycolipid that is toxic for many microorganisms and confers biocontrol activity to U.maydis (PubMed:15932999, PubMed:17850255, PubMed:22985214). UA consists of 15,16-dihydroxypalmitic or 2,15,16-trihydroxypalmitic acid, which is O-glycosidically linked to cellobiose at its terminal hydroxyl group (PubMed:17850255). In addition, the cellobiose moiety is acetylated and acylated with a short-chain hydroxy fatty acid (PubMed:17850255). UA biosynthesis starts with omega-hydroxylation of palmitic acid catalyzed by the cytochrome P450 monooxygenase cyp1 (PubMed:17850255). Terminal hydroxylation of palmitic acid precedes subterminal hydroxylation catalyzed by the cytochrome P450 monooxygenase cyp2 (PubMed:17850255). Sequential glucosylation of the hydroxy fatty acid is probably catalyzed by the glycosyltransferase ugt1 (Probable). The cellobiose lipid is further decorated by acetylation of the proximal glucose residue and by acylation with a short-chain beta-hydroxy fatty acid at the distal glucose residue (Probable). The acyltransferase uat1 may be a good candidate for catalyzing either acetylation or acylation of the cellobiose lipid (Probable). The fatty acid synthase fas2 may be involved in synthesis of the carbon backbone of the short-chain beta-hydroxy fatty acid esterified to the cellobiose disaccharide (Probable). The secreted UA consists of a mixture of both alpha-hydroxylated and non-hydroxylated glycolipids; therefore, alpha-hydroxylation of the long-chain fatty, catalyzed by the fatty acid hydroxylase ahd1, occurs late in UA biosynthesis and may be the last step before secretion (PubMed:17850255).
  Evidence for the pathway: experimental (PMID:17850255)
Member: Cytochrome P450 monooxygenase cyp1, gene cyp1, UniProt E9RHV4, EC 1.-.-.-
  Cofactors: heme
  Function: Cytochrome P450 monooxygenase; part of the gene cluster that mediates the biosynthesis of the glycolipid biosurfactant ustilagic acid (UA) (PubMed:15932999, PubMed:17850255, PubMed:22985214). UA is a secreted cellobiose glycolipid that is toxic for many microorganisms and confers biocontrol activity to U.maydis (PubMed:15932999, PubMed:17850255, PubMed:22985214). UA consists of 15,16-dihydroxypalmitic or 2,15,16-trihydroxypalmitic acid, which is O-glycosidically linked to cellobiose at its terminal hydroxyl group (PubMed:17850255). In addition, the cellobiose moiety is acetylated and acylated with a short-chain hydroxy fatty acid (PubMed:17850255). UA biosynthesis starts with omega-hydroxylation of palmitic acid catalyzed by the cytochrome P450 monooxygenase cyp1 (PubMed:17850255). Terminal hydroxylation of palmitic acid precedes subterminal hydroxylation catalyzed by the cytochrome P450 monooxygenase cyp2 (PubMed:17850255). Sequential glucosylation of the hydroxy fatty acid is probably catalyzed by the glycosyltransferase ugt1 (Probable). The cellobiose lipid is further decorated by acetylation of the proximal glucose residue and by acylation with a short-chain beta-hydroxy fatty acid at the distal glucose residue (Probable). The acyltransferase uat1 may be a good candidate for catalyzing either acetylation or acylation of the cellobiose lipid (Probable). The fatty acid synthase fas2 may be involved in synthesis of the carbon backbone of the short-chain beta-hydroxy fatty acid esterified to the cellobiose disaccharide (Probable). The secreted UA consists of a mixture of both alpha-hydroxylated and non-hydroxylated glycolipids; therefore, alpha-hydroxylation of the long-chain fatty, catalyzed by the fatty acid hydroxylase ahd1, occurs late in UA biosynthesis and may be the last step before secretion (PubMed:17850255).
  Evidence for the pathway: experimental (PMID:17850255)
Member: Cytochrome P450 monooxygenase cayp2, gene cyp2, UniProt A0A0D1DT62, EC 1.-.-.-
  Cofactors: heme
  Location: Membrane; Single-pass membrane protein
  Function: Cytochrome P450 monooxygenase; part of the gene cluster that mediates the biosynthesis of the glycolipid biosurfactant ustilagic acid (UA) (PubMed:15932999, PubMed:17850255). UA is a secreted cellobiose glycolipid that is toxic for many microorganisms and confers biocontrol activity to U.maydis (PubMed:15932999, PubMed:17850255). UA consists of 15,16-dihydroxypalmitic or 2,15,16-trihydroxypalmitic acid, which is O-glycosidically linked to cellobiose at its terminal hydroxyl group (PubMed:17850255). In addition, the cellobiose moiety is acetylated and acylated with a short-chain hydroxy fatty acid (PubMed:17850255). UA biosynthesis starts with omega-hydroxylation of palmitic acid catalyzed by the cytochrome P450 monooxygenase cyp1 (PubMed:17850255). Terminal hydroxylation of palmitic acid precedes subterminal hydroxylation catalyzed by the cytochrome P450 monooxygenase cyp2 (PubMed:17850255). Sequential glucosylation of the hydroxy fatty acid is probably catalyzed by the glycosyltransferase ugt1 (Probable). The cellobiose lipid is further decorated by acetylation of the proximal glucose residue and by acylation with a short-chain beta-hydroxy fatty acid at the distal glucose residue (Probable). The acyltransferase uat1 may be a good candidate for catalyzing either acetylation or acylation of the cellobiose lipid (Probable). The fatty acid synthase fas2 may be involved in synthesis of the carbon backbone of the short-chain beta-hydroxy fatty acid esterified to the cellobiose disaccharide (Probable). The secreted UA consists of a mixture of both alpha-hydroxylated and non-hydroxylated glycolipids; therefore, alpha-hydroxylation of the long-chain fatty, catalyzed by the fatty acid hydroxylase ahd1, occurs late in UA biosynthesis and may be the last step before secretion (PubMed:17850255).
  Evidence for the pathway: experimental (PMID:17850255)
Member: Fatty acid synthase 2, gene fas2, UniProt A0A0D1DNX1, EC 2.3.1.-
  Function: Fatty acid synthase; part of the gene cluster that mediates the biosynthesis of the glycolipid biosurfactant ustilagic acid (UA) (PubMed:15932999, PubMed:17850255). UA is a secreted cellobiose glycolipid that is toxic for many microorganisms and confers biocontrol activity to U.maydis (PubMed:15932999, PubMed:17850255). UA consists of 15,16-dihydroxypalmitic or 2,15,16-trihydroxypalmitic acid, which is O-glycosidically linked to cellobiose at its terminal hydroxyl group (PubMed:17850255). In addition, the cellobiose moiety is acetylated and acylated with a short-chain hydroxy fatty acid (PubMed:17850255). UA biosynthesis starts with omega-hydroxylation of palmitic acid catalyzed by the cytochrome P450 monooxygenase cyp1 (PubMed:17850255). Terminal hydroxylation of palmitic acid precedes subterminal hydroxylation catalyzed by the cytochrome P450 monooxygenase cyp2 (PubMed:17850255). Sequential glucosylation of the hydroxy fatty acid is probably catalyzed by the glycosyltransferase ugt1 (Probable). The cellobiose lipid is further decorated by acetylation of the proximal glucose residue and by acylation with a short-chain beta-hydroxy fatty acid at the distal glucose residue (Probable). The acyltransferase uat1 may be a good candidate for catalyzing either acetylation or acylation of the cellobiose lipid (Probable). The fatty acid synthase fas2 may be involved in synthesis of the carbon backbone of the short-chain beta-hydroxy fatty acid esterified to the cellobiose disaccharide (Probable). The secreted UA consists of a mixture of both alpha-hydroxylated and non-hydroxylated glycolipids; therefore, alpha-hydroxylation of the long-chain fatty, catalyzed by the fatty acid hydroxylase ahd1, occurs late in UA biosynthesis and may be the last step before secretion (PubMed:17850255).
  Evidence for the pathway: curator inference (PMID:17850255)
Member: Probable alcohol acetyltransferase orf1, gene orf1, UniProt A0A0D1DT65, EC 2.3.1.-
  Function: Probable alcohol acetyltransferase; part of the gene cluster that mediates the biosynthesis of the glycolipid biosurfactant ustilagic acid (UA) (PubMed:15932999, PubMed:17850255). UA is a secreted cellobiose glycolipid that is toxic for many microorganisms and confers biocontrol activity to U.maydis (PubMed:15932999, PubMed:17850255). UA consists of 15,16-dihydroxypalmitic or 2,15,16-trihydroxypalmitic acid, which is O-glycosidically linked to cellobiose at its terminal hydroxyl group (PubMed:17850255). In addition, the cellobiose moiety is acetylated and acylated with a short-chain hydroxy fatty acid (PubMed:17850255). UA biosynthesis starts with omega-hydroxylation of palmitic acid catalyzed by the cytochrome P450 monooxygenase cyp1 (PubMed:17850255). Terminal hydroxylation of palmitic acid precedes subterminal hydroxylation catalyzed by the cytochrome P450 monooxygenase cyp2 (PubMed:17850255). Sequential glucosylation of the hydroxy fatty acid is probably catalyzed by the glycosyltransferase ugt1 (Probable). The cellobiose lipid is further decorated by acetylation of the proximal glucose residue and by acylation with a short-chain beta-hydroxy fatty acid at the distal glucose residue (Probable). The acyltransferase uat1 may be a good candidate for catalyzing either acetylation or acylation of the cellobiose lipid (Probable). The fatty acid synthase fas2 may be involved in synthesis of the carbon backbone of the short-chain beta-hydroxy fatty acid esterified to the cellobiose disaccharide (Probable). The secreted UA consists of a mixture of both alpha-hydroxylated and non-hydroxylated glycolipids; therefore, alpha-hydroxylation of the long-chain fatty, catalyzed by the fatty acid hydroxylase ahd1, occurs late in UA biosynthesis and may be the last step before secretion (PubMed:17850255).
  Evidence for the pathway: curator inference (PMID:17850255)
Member: Ustilagic acid biosynthesis cluster protein orf2, gene orf2, UniProt A0A0D1DNX6
  Function: Part of the gene cluster that mediates the biosynthesis of the glycolipid biosurfactant ustilagic acid (UA) (PubMed:15932999, PubMed:17850255). UA is a secreted cellobiose glycolipid that is toxic for many microorganisms and confers biocontrol activity to U.maydis (PubMed:15932999, PubMed:17850255). UA consists of 15,16-dihydroxypalmitic or 2,15,16-trihydroxypalmitic acid, which is O-glycosidically linked to cellobiose at its terminal hydroxyl group (PubMed:17850255). In addition, the cellobiose moiety is acetylated and acylated with a short-chain hydroxy fatty acid (PubMed:17850255). UA biosynthesis starts with omega-hydroxylation of palmitic acid catalyzed by the cytochrome P450 monooxygenase cyp1 (PubMed:17850255). Terminal hydroxylation of palmitic acid precedes subterminal hydroxylation catalyzed by the cytochrome P450 monooxygenase cyp2 (PubMed:17850255). Sequential glucosylation of the hydroxy fatty acid is probably catalyzed by the glycosyltransferase ugt1 (Probable). The cellobiose lipid is further decorated by acetylation of the proximal glucose residue and by acylation with a short-chain beta-hydroxy fatty acid at the distal glucose residue (Probable). The acyltransferase uat1 may be a good candidate for catalyzing either acetylation or acylation of the cellobiose lipid (Probable). The fatty acid synthase fas2 may be involved in synthesis of the carbon backbone of the short-chain beta-hydroxy fatty acid esterified to the cellobiose disaccharide (Probable). The secreted UA consists of a mixture of both alpha-hydroxylated and non-hydroxylated glycolipids; therefore, alpha-hydroxylation of the long-chain fatty, catalyzed by the fatty acid hydroxylase ahd1, occurs late in UA biosynthesis and may be the last step before secretion (PubMed:17850255).
  Evidence for the pathway: curator inference (PMID:17850255)
Member: Ustilagic acid biosynthesis cluster protein orf3, gene orf3, UniProt A0A0D1DMK2
  Function: Part of the gene cluster that mediates the biosynthesis of the glycolipid biosurfactant ustilagic acid (UA) (PubMed:15932999, PubMed:17850255). UA is a secreted cellobiose glycolipid that is toxic for many microorganisms and confers biocontrol activity to U.maydis (PubMed:15932999, PubMed:17850255). UA consists of 15,16-dihydroxypalmitic or 2,15,16-trihydroxypalmitic acid, which is O-glycosidically linked to cellobiose at its terminal hydroxyl group (PubMed:17850255). In addition, the cellobiose moiety is acetylated and acylated with a short-chain hydroxy fatty acid (PubMed:17850255). UA biosynthesis starts with omega-hydroxylation of palmitic acid catalyzed by the cytochrome P450 monooxygenase cyp1 (PubMed:17850255). Terminal hydroxylation of palmitic acid precedes subterminal hydroxylation catalyzed by the cytochrome P450 monooxygenase cyp2 (PubMed:17850255). Sequential glucosylation of the hydroxy fatty acid is probably catalyzed by the glycosyltransferase ugt1 (Probable). The cellobiose lipid is further decorated by acetylation of the proximal glucose residue and by acylation with a short-chain beta-hydroxy fatty acid at the distal glucose residue (Probable). The acyltransferase uat1 may be a good candidate for catalyzing either acetylation or acylation of the cellobiose lipid (Probable). The fatty acid synthase fas2 may be involved in synthesis of the carbon backbone of the short-chain beta-hydroxy fatty acid esterified to the cellobiose disaccharide (Probable). The secreted UA consists of a mixture of both alpha-hydroxylated and non-hydroxylated glycolipids; therefore, alpha-hydroxylation of the long-chain fatty, catalyzed by the fatty acid hydroxylase ahd1, occurs late in UA biosynthesis and may be the last step before secretion (PubMed:17850255).
  Evidence for the pathway: curator inference (PMID:17850255)
Member: Acyltransferase uat1, gene uat1, UniProt A0A0D1CFE5, EC 2.3.1.-
  Function: Acyltransferase; part of the gene cluster that mediates the biosynthesis of the glycolipid biosurfactant ustilagic acid (UA) (PubMed:15932999, PubMed:17850255). UA is a secreted cellobiose glycolipid that is toxic for many microorganisms and confers biocontrol activity to U.maydis (PubMed:15932999, PubMed:17850255). UA consists of 15,16-dihydroxypalmitic or 2,15,16-trihydroxypalmitic acid, which is O-glycosidically linked to cellobiose at its terminal hydroxyl group (PubMed:17850255). In addition, the cellobiose moiety is acetylated and acylated with a short-chain hydroxy fatty acid (PubMed:17850255). UA biosynthesis starts with omega-hydroxylation of palmitic acid catalyzed by the cytochrome P450 monooxygenase cyp1 (PubMed:17850255). Terminal hydroxylation of palmitic acid precedes subterminal hydroxylation catalyzed by the cytochrome P450 monooxygenase cyp2 (PubMed:17850255). Sequential glucosylation of the hydroxy fatty acid is probably catalyzed by the glycosyltransferase ugt1 (Probable). The cellobiose lipid is further decorated by acetylation of the proximal glucose residue and by acylation with a short-chain beta-hydroxy fatty acid at the distal glucose residue (Probable). The acyltransferase uat1 may be a good candidate for catalyzing either acetylation or acylation of the cellobiose lipid (Probable). The fatty acid synthase fas2 may be involved in synthesis of the carbon backbone of the short-chain beta-hydroxy fatty acid esterified to the cellobiose disaccharide (Probable). The secreted UA consists of a mixture of both alpha-hydroxylated and non-hydroxylated glycolipids; therefore, alpha-hydroxylation of the long-chain fatty, catalyzed by the fatty acid hydroxylase ahd1, occurs late in UA biosynthesis and may be the last step before secretion (PubMed:17850255).
  Evidence for the pathway: curator inference (PMID:17850255)
Member: Glycosyltransferase ugt1, gene ugt1, UniProt A0A0D1CFF0, EC 2.4.1.-
  Function: Glycosyltransferase; part of the gene cluster that mediates the biosynthesis of the glycolipid biosurfactant ustilagic acid (UA) (PubMed:15932999, PubMed:17850255). UA is a secreted cellobiose glycolipid that is toxic for many microorganisms and confers biocontrol activity to U.maydis (PubMed:15932999, PubMed:17850255). UA consists of 15,16-dihydroxypalmitic or 2,15,16-trihydroxypalmitic acid, which is O-glycosidically linked to cellobiose at its terminal hydroxyl group (PubMed:17850255). In addition, the cellobiose moiety is acetylated and acylated with a short-chain hydroxy fatty acid (PubMed:17850255). UA biosynthesis starts with omega-hydroxylation of palmitic acid catalyzed by the cytochrome P450 monooxygenase cyp1 (PubMed:17850255). Terminal hydroxylation of palmitic acid precedes subterminal hydroxylation catalyzed by the cytochrome P450 monooxygenase cyp2 (PubMed:17850255). Sequential glucosylation of the hydroxy fatty acid is probably catalyzed by the glycosyltransferase ugt1 (Probable). The cellobiose lipid is further decorated by acetylation of the proximal glucose residue and by acylation with a short-chain beta-hydroxy fatty acid at the distal glucose residue (Probable). The acyltransferase uat1 may be a good candidate for catalyzing either acetylation or acylation of the cellobiose lipid (Probable). The fatty acid synthase fas2 may be involved in synthesis of the carbon backbone of the short-chain beta-hydroxy fatty acid esterified to the cellobiose disaccharide (Probable). The secreted UA consists of a mixture of both alpha-hydroxylated and non-hydroxylated glycolipids; therefore, alpha-hydroxylation of the long-chain fatty, catalyzed by the fatty acid hydroxylase ahd1, occurs late in UA biosynthesis and may be the last step before secretion (PubMed:17850255).
  Evidence for the pathway: curator inference (PMID:17850255)
Member: Fatty acid hydroxylase uhd1, gene uhd1, UniProt A0A0D1BUI1, EC 1.-.-.-
  Function: Fatty acid hydroxylase; part of the gene cluster that mediates the biosynthesis of the glycolipid biosurfactant ustilagic acid (UA) (PubMed:15932999, PubMed:17850255). UA is a secreted cellobiose glycolipid that is toxic for many microorganisms and confers biocontrol activity to U.maydis (PubMed:15932999, PubMed:17850255). UA consists of 15,16-dihydroxypalmitic or 2,15,16-trihydroxypalmitic acid, which is O-glycosidically linked to cellobiose at its terminal hydroxyl group (PubMed:17850255). In addition, the cellobiose moiety is acetylated and acylated with a short-chain hydroxy fatty acid (PubMed:17850255). UA biosynthesis starts with omega-hydroxylation of palmitic acid catalyzed by the cytochrome P450 monooxygenase cyp1 (PubMed:17850255). Terminal hydroxylation of palmitic acid precedes subterminal hydroxylation catalyzed by the cytochrome P450 monooxygenase cyp2 (PubMed:17850255). Sequential glucosylation of the hydroxy fatty acid is probably catalyzed by the glycosyltransferase ugt1 (Probable). The cellobiose lipid is further decorated by acetylation of the proximal glucose residue and by acylation with a short-chain beta-hydroxy fatty acid at the distal glucose residue (Probable). The acyltransferase uat1 may be a good candidate for catalyzing either acetylation or acylation of the cellobiose lipid (Probable). The fatty acid synthase fas2 may be involved in synthesis of the carbon backbone of the short-chain beta-hydroxy fatty acid esterified to the cellobiose disaccharide (Probable). The secreted UA consists of a mixture of both alpha-hydroxylated and non-hydroxylated glycolipids; therefore, alpha-hydroxylation of the long-chain fatty, catalyzed by the fatty acid hydroxylase ahd1, occurs late in UA biosynthesis and may be the last step before secretion (PubMed:17850255).
  Evidence for the pathway: curator inference (PMID:17850255)
